A 192621
Homo sapiens, Comparative Toxicogenomics Database, MeSH C120508

A 192621 results in increased expression of mRNA:
- DDIT3, GADD45A, PPP1R15A, SESN2, TNFRSF10B (PMID 19040731)

Interactions in context:
- A 192621 binds to and results in decreased activity of EDNRB protein (PMID 19040731)
